Reaction class: C1z-C5a:S4a-*:C1b+C2x+O7x-C1b+C2b+O5a; C7x-C6a:O7x+*-*+O6a:C2x+O6a-C2b+O6a; O7x-O5a:C7x-*:C1z-C5a
KEGG reaction class RC01373 (atom-type changes at the reaction centre, the different atoms and the matched atoms)

Substrate-product pairs
* 2-Maleylacetate / 4-Sulfolactone

Reactions
* 4-Sulfolactone + H2O <=> HSO3- + 2-Maleylacetate + H+ (R05420)

Pathways
* Aminobenzoate degradation (rn00627)
* Microbial metabolism in diverse environments (rn01120)

Orthologs
* 4-sulfomuconolactone hydrolase [EC:3.1.1.92] (K20990)
